# UDP-galactosamine
KEGG compound C02467
Also called: UDP-alpha-D-galactosamine

[Properties]
- Formula: C15H25N3O16P2
- Exact mass: 565.0710
- Mol weight: 565.32

[Reactions]
- UDP-glucosamine <=> UDP-galactosamine (R03881, EC 5.1.3.16)

[Cross-references]
- PubChem: 5483
- ChEBI: 16846 78717
- J-GLOBAL: J482.225K
